MNXR151385: aromatic amino acid export

Reaction: an alpha amino acid (MNXM735841) [side 1] = an alpha amino acid (MNXM735841) [side 2]
Mass and charge balanced. Transport between compartments.
Compounds:
- an alpha amino acid (MNXM735841; metacycM:Alpha-Amino-Acids), C2H4NO2*, charge 0, SMILES [*]C([NH3+])C(=O)[O-]

The same reaction in each source database:
- MetaCyc TRANS-RXN-265 (aromatic amino acid export): an aromatic amino acid [inside] => an aromatic amino acid [outside]
- MetaCyc TRANS-RXN0-265 (amino acid export): an amino acid [inside] => an amino acid [outside]
- MetaCyc TRANS-RXN0-612: an amino acid [inside] <=> an amino acid [outside]
